Regulated entity: CALM3
Type: protein
Organism: Homo sapiens
Identifier: P0DP25
Protein name: Calmodulin-3

Curated causal relations that act on it:
1. CCP110 (Centriolar coiled-coil protein of 110 kDa) up-regulates the activity of CALM3 by binding.
  Evidence (PMID 16760425; Homo sapiens): We report that CP110 interacts with two different Ca2+-binding proteins, calmodulin (CaM) and centrin, in vivo. our data demonstrate a functional role for CaM binding to CP110 and suggest that CP110 cooperates with CaM and centrin to regulate progression through cytokinesis.
2. calcium(2+) (small molecule) up-regulates CALM3 by chemical activation.
  Evidence (PMID 10448861; Mus musculus): Treatment with igf-1 or insulin and dexamethasone mobilizes intracellular calcium, activates the ca2+/calmodulin-dependent phosphatase calcineurin, and induces the nuclear translocation of the transcription factor nf-atc1.
  Evidence (PMID 10884684; Homo sapiens): Calmodulin is the best studied and prototypical example of the e-f-hand family of ca2+-sensing proteins. In the event of a transient rise in Ca2+, the Ca2+ ion is coordinated in each Ca2+-binding loop of Ca2+–CaM by seven, primarily carboxylate, ligands. The binding of Ca2+ leads to substantial alterations in the interhelical angles within the E–F hands in each domain and dramatically changes the two domains of CaM to produce more 'open' conformations
3. EGFR (Epidermal growth factor receptor) down-regulates CALM3 by phosphorylation at Tyr100 (FDKDGNGyISAAELR).
  Evidence (PMID 3415247; Homo sapiens): Phosphorylation of calmodulin by the epidermal-growth-factor-receptor tyrosine kinase. Phosphorylated calmodulin does not exhibit the characteristic ca2+ shift normally observed with calmodulin in electrophoretic gels, an observation that is consistent with this modification affecting the biological activity of the molecule.
4. INSR (Insulin receptor) down-regulates CALM3 by phosphorylation at Tyr100 (FDKDGNGyISAAELR).
  Evidence (PMID 3415247; Homo sapiens): The in vitro phosphorylation of calmodulin by the insulin receptor tyrosine kinase. Phosphorylated calmodulin does not exhibit the characteristic ca2+ shift normally observed with calmodulin in electrophoretic gels, an observation that is consistent with this modification affecting the biological activity of the molecule.